Automatic matches of the figure's words to Homo sapiens gene names (unchecked): MTOR, STAT3, SRC, RAC1, IL1B, MMP9, MMP2

Caption: Bioactivities and possible mechanisms of pterostilbene. The anti-tumor mechanism of pterostilbene is related to several tumor characteristics, including anti-proliferation (AKT/mTOR, ERK1/2 and JAK/STAT3 pathway), the induction of apoptosis (AKT/mTOR/p70S6K and ERS pathway), the inhibition of invasion and metastasis (Src/Fak and Rac1/WAVE/Arp2/3 pathway), and the inhibition of tumor stem cells (GRP78 pathway). AKT, active human protein kinase; mTOR, mammalian target of rapamycin; ERK1/2, extracellular signal-regulated kinase; JAK/STAT3, Janus kinase/signal transducer and activator of transcription; p70S6K, downstream of mTOR; ERS, endoplasmic reticulum stress; Src/Fak, steroid receptor coactivator/focal adhesion kinase; Rac1, Rac family small GTPase 1; WAVE, WASP-family verprolin-homologous protein; Arp2/3, actin-related protein 2/3; GRP78, glucose-regulated protein; SOD, superoxide dismutase; ROS, reactive oxygen species; TNF-α, tumor necrosis factor-α; IL-1β, interleukin-1β; IFN-γ, interferon-γ; IL-6, interleukin-6; MMP2, matrix metalloprotein-2; MMP9, matrix metalloprotein-9.
Paper: Recent Advances in Synthesis, Bioactivity, and Pharmacokinetics of Pterostilbene, an Important Analog of Resveratrol. Yeju Liu, et al. Molecules. 2020 Nov;25(21):5166. PMC7664215, F2
Pathway figure: Bioactivities and possible mechanisms of pterostilbene
